# SCUBE1
Organism: Homo sapiens
Identifier: Q8IWY4
Protein name: Signal peptide, CUB and EGF-like domain-containing protein 1

Regulation collected from pathway and interaction resources:
1. Binding partners, no direction known: SCUBE1 [HINT, HPRD; PMID 12270931, 15234972]

Intercellular roles and location: ecm, extracellular, ligand, plasma membrane, receptor, secreted